Organism: Acaryochloris marina (strain MBIC 11017)

Member: 1,4-dihydroxy-2-naphthoyl-CoA hydrolase, gene AM1_3146, UniProt B0CEN8, EC 3.1.2.28
  1,4-dihydroxy-2-naphthoyl-CoA + H2O = 1,4-dihydroxy-2-naphthoate + CoA + H(+) [RHEA:26309]
  Evidence for the pathway: by sequence model
Member: 2-succinyl-5-enolpyruvyl-6-hydroxy-3-cyclohexene-1-carboxylate synthase, gene menD (AM1_1108), UniProt B0C1Y1, EC 2.2.1.9
  isochorismate + 2-oxoglutarate + H(+) = 5-enolpyruvoyl-6-hydroxy-2-succinyl-cyclohex-3-ene-1-carboxylate + CO2 [RHEA:25593]
  Cofactors: Mg(2+), Mn(2+), thiamine diphosphate
  Evidence for the pathway: by sequence model

Pathway: phylloquinone biosynthesis (cofactor biosynthesis) in Acaryochloris marina (strain MBIC 11017).
